A KEGG BRITE hierarchy (part 27 of 34)

## 3. Hydrolase reactions
      R01310 Phosphatidylcholine + H2O  Phosphatidate + Choline
      R02051 Phosphatidylethanolamine + H2O  Ethanolamine + Phosphatidate
      R07385 O-1-Alk-1-enyl-2-acyl-sn-glycero-3-phosphoethanolamine + H2O  2-Acyl-1-(1-alkenyl)-sn-glycero-3-phosphate + Ethanolamine
    3.1.4.11
      R03435 1-Phosphatidyl-D-myo-inositol 4,5-bisphosphate + H2O  D-myo-Inositol 1,4,5-trisphosphate + 1,2-Diacyl-sn-glycerol
      R03332 1-Phosphatidyl-D-myo-inositol + H2O  Inositol 1-phosphate + 1,2-Diacyl-sn-glycerol
      R10952 1-Phosphatidyl-1D-myo-inositol 4-phosphate + H2O  1D-myo-Inositol 1,4-bisphosphate + 1,2-Diacyl-sn-glycerol
    3.1.4.12
      R02541 Sphingomyelin + H2O  N-Acylsphingosine + Choline phosphate
    3.1.4.13
      R02817 L-Serine-phosphoethanolamine + H2O  L-Serine + Ethanolamine phosphate
    3.1.4.14
      R01623 Acyl-carrier protein + H2O  Pantetheine 4'-phosphate + Apo-[acyl-carrier protein]
    3.1.4.16
      R03423 2',3'-Cyclic nucleotide + H2O  Nucleoside 3'-phosphate
      R03537 2',3'-Cyclic AMP + H2O  3'-AMP
      R03538 2',3'-Cyclic UMP + H2O  3'-UMP
      R03929 2',3'-Cyclic CMP + H2O  3'-CMP
      R05135 2',3'-Cyclic GMP + H2O  Guanosine 3'-phosphate
    3.1.4.17
      R03259 3',5'-Cyclic nucleotide + H2O  Nucleoside 5'-phosphate
      R00191 3',5'-Cyclic AMP + H2O  AMP
      R01234 3',5'-Cyclic GMP + H2O  GMP
    3.1.4.35
      R01234 3',5'-Cyclic GMP + H2O  GMP
    3.1.4.37
      R03422 2',3'-Cyclic nucleotide + H2O  Nucleoside 2'-phosphate
    3.1.4.38
      R02591 sn-Glycero-3-phosphocholine + H2O  Glycerol + Choline phosphate
    3.1.4.39
      R04362 1-Alkyl-sn-glycero-3-phosphoethanolamine + H2O  1-Alkyl-sn-glycero-3-phosphate + Ethanolamine
      R07388 1-(1-Alkenyl)-sn-glycero-3-phosphoethanolamine + H2O  1-(1-Alkenyl)-sn-glycero-3-phosphate + Ethanolamine
    3.1.4.40
      R02598 CMP-N-acylneuraminate + H2O  CMP + N-Acylneuraminate
    3.1.4.41
      R02542 Sphingomyelin + H2O  Choline + Ceramide 1-phosphate
    3.1.4.42
      R02648 Glycerol 1,2-cyclic phosphate + H2O  DL-Glycerol 1-phosphate
    3.1.4.43
      R03331 sn-Glycero-3-phospho-1-inositol + H2O  Glycerol + Inositol 1-phosphate
      R03333 D-myo-Inositol 1,2-cyclic phosphate + H2O  Inositol 1-phosphate
    3.1.4.44
      R01193 sn-Glycero-3-phospho-1-inositol + H2O  myo-Inositol + sn-Glycerol 3-phosphate
    3.1.4.45
      R04373 Glycoprotein N-acetyl-D-glucosaminyl-phospho-D-mannose + H2O  N-Acetyl-D-glucosamine + Glycoprotein phospho-D-mannose
    3.1.4.46
      R00857 Glycerophosphodiester + H2O  Alcohol + sn-Glycerol 3-phosphate
      R01030 sn-Glycero-3-phosphocholine + H2O  Choline + sn-Glycerol 3-phosphate
      R01470 sn-Glycero-3-phosphoethanolamine + H2O  Ethanolamine + sn-Glycerol 3-phosphate
    3.1.4.48
      R01006 Dolichyl beta-D-glucosyl phosphate + H2O  Dolichyl phosphate + D-Glucose
    3.1.4.49
      R01328 Dolichyl phosphate D-mannose + H2O  Dolichyl phosphate + D-Mannose
    3.1.4.50
      R06623 G00144 + H2O  6-(alpha-D-glucosaminyl)-1D-myo-inositol + Phosphatidate
      R07398 6-(alpha-D-Glucosaminyl)-1-phosphatidyl-1D-myo-inositol + H2O  6-(alpha-D-Glucosaminyl)-1D-myo-inositol + Phosphatidate
      R04149 Glycoprotein phosphatidylinositol + H2O  Phosphatidate + Glycoprotein inositol
    3.1.4.51
      R04180 6-(D-Glucose-1-phospho)-D-mannosylglycoprotein + H2O  D-Glucose 1-phosphate + D-Mannosylglycoprotein
    3.1.4.52
      R08991 3',5'-Cyclic diGMP + H2O  5'-Phosphoguanylyl(3'->5')guanosine
    3.1.4.53
      R00191 3',5'-Cyclic AMP + H2O  AMP
    3.1.4.55
      R10205 alpha-D-Ribose 1,2-cyclic phosphate 5-phosphate + H2O  D-Ribose 1,5-bisphosphate
    3.1.4.56
      R10344 7,8-Dihydroneopterin 2',3'-cyclic phosphate + H2O  Dihydroneopterin phosphate
      R10345 7,8-Dihydroneopterin 2',3'-cyclic phosphate + H2O  7,8-Dihydroneopterin 2'-phosphate
    3.1.4.57
      R10972 alpha-D-Ribose 1,2-cyclic phosphate 5-phosphate + H2O  D-Ribose 2,5-bisphosphate
      R10973 D-Ribose 2,5-bisphosphate + H2O  D-Ribose 5-phosphate + Orthophosphate
    3.1.4.58
      R11786 RNA terminal-2',3'-cyclic-phosphate + H2O  RNA 2'-terminal-phosphate
    3.1.4.59
      R12345 Cyclic di-3',5'-adenylate + H2O  5'-O-Phosphonoadenylyl-(3'->5')-adenosine
    3.1.4.60
      R12346 5'-O-Phosphonoadenylyl-(3'->5')-adenosine + H2O  2 AMP
    3.1.4.61
      R12749 Cyclic 2,3-bisphospho-D-glycerate + H2O  2,3-Bisphosphoglycerate
    3.1.4.62
      R02052 Phosphatidylethanolamine + H2O  1,2-Diacyl-sn-glycerol + Ethanolamine phosphate
    3.1.4.-
      R02027 Phosphatidylglycerol + H2O  1,2-Diacyl-sn-glycerol + sn-Glycerol 3-phosphate
      R07380 1-(1-Alkenyl)-sn-glycero-3-phosphoethanolamine + H2O  1-(1-Alkenyl)-sn-glycerol + Ethanolamine phosphate
  3.1.5 Triphosphoric-monoester hydrolases
    3.1.5.1
      R01856 dGTP + H2O  Deoxyguanosine + Triphosphate
  3.1.6 Sulfuric-ester hydrolases
    3.1.6.1
      R01243 Aryl sulfate + H2O  Phenol + Sulfate
      R03980 Estrone 3-sulfate + H2O  Sulfate + Estrone
      R04856 Sulfatide + H2O  Galactosylceramide + Sulfate
      R06280 Sulfatide + H2O  Galactosylceramide + Sulfate
    3.1.6.2
      R03404 Dehydroepiandrosterone sulfate + H2O  Dehydroepiandrosterone + Sulfate
      R08941 Cholesterol + Sulfate  Cholesterol sulfate + H2O
      R08942 Pregnenolone + Sulfate  3beta-Hydroxypregn-5-en-20-one sulfate + H2O
    3.1.6.3
      R00534 D-Glucose 6-sulfate + H2O  D-Glucose + Sulfate
    3.1.6.4
      R07806 G01945 + H2O  G01977 + Sulfate
    3.1.6.6
      R01028 Choline sulfate + H2O  Choline + Sulfate
    3.1.6.8
      R04856 Sulfatide + H2O  Galactosylceramide + Sulfate
      R06280 Sulfatide + H2O  Galactosylceramide + Sulfate
      R12961 Lactosylceramide sulfate + H2O  Lactosylceramide + Sulfate
    3.1.6.9
      R03517 4-Deoxy-beta-D-gluc-4-enuronosyl-(1,3)-N-acetyl-D-galactosamine 4-sulfate + H2O  4-Deoxy-beta-D-gluc-4-enuronosyl-(1,3)-N-acetyl-D-galactosamine + Sulfate
    3.1.6.10
      R03518 4-Deoxy-beta-D-gluc-4-enuronosyl-(1,3)-N-acetyl-D-galactosamine 6-sulfate + H2O  4-Deoxy-beta-D-gluc-4-enuronosyl-(1,3)-N-acetyl-D-galactosamine + Sulfate
    3.1.6.11
      R03216 N,6-O-Disulfo-D-glucosamine + H2O  N-Sulfo-D-glucosamine + Sulfate
    3.1.6.12
      R07823 G12336 + H2O  G13043 + Sulfate
    3.1.6.13
      R07812 G13034 + H2O  G13035 + Sulfate
      R07821 G13041 + H2O  G13042 + Sulfate
    3.1.6.14
      R07808 G13073 + H2O  G13074 + Sulfate
      R07819 G09660 + H2O  G02632 + Sulfate
    3.1.6.16
      R01145 Monomethyl sulfate + H2O  Methanol + Sulfate
    3.1.6.17
      R01448 (R)-2-O-Sulfolactate + H2O  (R)-Lactate + Sulfate
    3.1.6.18
      R07817 G13039 + H2O  G13040 + Sulfate
    3.1.6.20
      R12096 [SoxY protein]-S-sulfosulfanyl-L-cysteine + H2O  [SoxY protein]-S-sulfanyl-L-cysteine + Sulfate
      R12097 [SoxY protein]-S-(2-sulfodisulfanyl)-L-cysteine + H2O  [SoxY protein]-S-disulfanyl-L-cysteine + Sulfate
    3.1.6.21
      R12797 Alkyl sulfate + H2O  Alcohol + Sulfate
    3.1.6.22
      R12798 2-Butyloctyl sulfate + H2O  2-Butyloctan-1-ol + Sulfate
  3.1.7 Diphosphoric-monoester hydrolases
    3.1.7.1
      R03541 Prenyl diphosphate + H2O  Prenol + Diphosphate
    3.1.7.2
      R00336 Guanosine 3',5'-bis(diphosphate) + H2O  GDP + Diphosphate
    3.1.7.3
      R03016 Monoterpenyl diphosphate + H2O  Monoterpenol + Diphosphate
      R08396 Geranyl diphosphate + H2O  Geraniol + Diphosphate
      R08529 (+)-Bornyl diphosphate + H2O  (+)-Borneol + Diphosphate
    3.1.7.5
      R08993 Geranylgeranyl diphosphate + H2O  Geranylgeraniol + Diphosphate
    3.1.7.6
      R08697 trans,trans-Farnesyl diphosphate + H2O  (2E,6E)-Farnesol + Diphosphate
    3.1.7.10
      R09874 Geranylgeranyl diphosphate + H2O  (13E)-Labda-7,13-dien-15-ol + Diphosphate
    3.1.7.11
      R08396 Geranyl diphosphate + H2O  Geraniol + Diphosphate
    3.1.7.12
      R11787 (+)-Kolavenyl diphosphate + H2O  (+)-Kolavelool + Diphosphate
    3.1.7.13
      R12672 Neryl diphosphate + H2O  Nerol + Diphosphate
  3.1.8 Phosphoric-triester hydrolases
    3.1.8.1
      R03979 Aryl dialkyl phosphate + H2O  Dialkyl phosphate + Phenol
      R05421 Parathion + H2O  Diethylthiophosphoric acid + 4-Nitrophenol
      R05548 Paraoxon + H2O  Diethylphosphoric acid + 4-Nitrophenol
  3.1.- Acting on ester bonds
    3.1.-.-
      R13399 C22971 + H2O  C22963 + Ethanolamine phosphate
3.2 Glycosylases
  3.2.1 Glycosidases, i.e. enzymes that hydrolyse O- and S-glycosyl compounds
    3.2.1.1
      R02108 Starch + H2O  Dextrin + Starch
      R02112 Starch  Dextrin + Maltose
      R06209 Starch(n+m) + H2O  Starch(n) + Starch(m)
      R11262 Maltodextrin + H2O  Maltose
    3.2.1.2
      R02112 Starch  Dextrin + Maltose
      R11262 Maltodextrin + H2O  Maltose
    3.2.1.3
      R01790 Starch + H2O  D-Glucose + Starch
      R01791 Dextrin + H2O  D-Glucose + Dextrin
      R06199 Starch(n+1) + H2O  alpha-D-Glucose + Starch(n)
    3.2.1.4
      R06200 1,4-beta-D-Glucan(n+2) + H2O  1,4-beta-D-Glucan(n) + Cellobiose
      R11307 Cellulose + H2O  Cellulose + Cellodextrin
      R11308 Cellodextrin  Cellobiose
    3.2.1.10
      R00801 Sucrose + H2O  D-Fructose + D-Glucose
      R01718 Isomaltose + H2O  alpha-D-Glucose + D-Glucose
      R01791 Dextrin + H2O  D-Glucose + Dextrin
      R06080 Isomaltose + H2O  alpha-D-Glucose + D-Glucose
      R06199 Starch(n+1) + H2O  alpha-D-Glucose + Starch(n)
    3.2.1.11
      R11309 Dextran  Isomaltose
    3.2.1.14
      R01206 Chitin + H2O  N-Acetyl-D-glucosamine + Chitin
      R02334 Chitin + H2O  Chitobiose + Chitin
      R06081 beta-1,4-Poly-N-acetyl-D-glucosamine(n+1) + H2O  N-Acetyl-D-glucosamine + beta-1,4-Poly-N-acetyl-D-glucosamine(n)
      R06082 beta-1,4-Poly-N-acetyl-D-glucosamine(n+2) + H2O  Chitobiose + beta-1,4-Poly-N-acetyl-D-glucosamine(n)
    3.2.1.15
      R01982 Pectate + H2O  D-Galacturonate + Pectate
      R02360 Pectate + H2O  Digalacturonate + Pectate
      R06201 Pectic acid(n+1) + H2O  D-Galacturonate + Pectic acid(n)
      R06239 Pectic acid(n+2) + H2O  G02614 + Pectic acid(n)
    3.2.1.18
      R03491 Lactosylceramide + N-Acetylneuraminate  GM3 + H2O
      R04018 Galactosylceramide + N-Acetylneuraminate  GM4 + H2O
      R04634 N-Acetyl-D-galactosaminyl-(N-acetylneuraminyl)-D-galactosyl-D-glucosylceramide + H2O  GA2 + N-Acetylneuraminate
      R04650 D-Galactosyl-N-acetyl-D-galactosaminyl-(N-acetylneuraminyl)-D-galactosyl-D-glucosylceramide + N-Acetylneuraminate  N-Acetylneuraminyl-D-galactosyl-N-acetyl-D-galactosaminyl-(N-acetylneuraminyl)-D-galactosyl-D-glucosylceramide + H2O
      R05115 GT1b + N-Acetylneuraminate  GQ1 + H2O
      R05117 GT1b + H2O  GD1b + N-Acetylneuraminate
      R05996 GT1b + N-Acetylneuraminate  GQ1b + H2O
      R05998 GT1b + H2O  GD1b + N-Acetylneuraminate
      R05999 Lactosylceramide + N-Acetylneuraminate  GM3 + H2O
      R06012 GM2 + H2O  GA2 + N-Acetylneuraminate
      R06147 Galactosylceramide + N-Acetylneuraminate  GM4 + H2O
      R06253 GM1 + N-Acetylneuraminate  GD1a + H2O
    3.2.1.20
      R00028 Maltose + H2O  2 D-Glucose
      R00801 Sucrose + H2O  D-Fructose + D-Glucose
      R00802 Sucrose + H2O  beta-D-Fructose + alpha-D-Glucose
      R06084 Maltose + H2O  2 alpha-D-Glucose
      R06087 Sucrose + H2O  D-Fructose + D-Glucose
      R06088 Sucrose + H2O  beta-D-Fructose + alpha-D-Glucose
    3.2.1.21
      R00026 Cellobiose + H2O  2 beta-D-Glucose
      R00306 Cellobiose + H2O  2 D-Glucose
      R02558 Prunasin + H2O  Mandelonitrile + D-Glucose
      R02887 Cellodextrin + (n-2) H2O  (n-2) D-Glucose + Cellobiose
      R02985 Prunasin + D-Glucose  Amygdalin + H2O
      R03527 beta-D-Glucoside + H2O  D-Glucose + ROH
      R04949 Cyanoglycoside + H2O  Cyanohydrin + D-Glucose
      R04998 cis-beta-D-Glucosyl-2-hydroxycinnamate + H2O  cis-2-Hydroxycinnamate + D-Glucose
      R06077 1,4-beta-D-Glucan(n+1) + H2O  1,4-beta-D-Glucan(n) + beta-D-Glucose
      R06092 Cellobiose + H2O  2 beta-D-Glucose
      R10035 Dhurrin + H2O  (S)-4-Hydroxymandelonitrile + beta-D-Glucose
      R10039 Lotaustralin + H2O  (2R)-2-Hydroxy-2-methylbutanenitrile + beta-D-Glucose
      R10040 Linamarin + H2O  Acetone cyanohydrin + beta-D-Glucose
      R13051 Daidzin + H2O  Daidzein + beta-D-Glucose
      R13052 Genistin + H2O  Genistein + beta-D-Glucose
      R13065 Isoquercitrin + H2O  Quercetin + beta-D-Glucose
      R13081 Naringenin 7-O-beta-D-glucoside + H2O  Naringenin + beta-D-Glucose
    3.2.1.22
      R01101 Melibiose + H2O  D-Galactose + D-Glucose
      R01103 Raffinose + H2O  D-Galactose + Sucrose
      R01104 3-beta-D-Galactosyl-sn-glycerol + H2O  D-Galactose + Glycerol
      R01194 alpha-D-Galactosyl-(1->3)-1D-myo-inositol + H2O  myo-Inositol + D-Galactose
      R01329 Epimelibiose + H2O  D-Mannose + D-Galactose
      R02926 Melibiitol + H2O  D-Sorbitol + D-Galactose
      R03618 alpha-D-Galactosyl-(1->4)-beta-D-galactosyl-(1->4)-beta-D-glucosyl-(11)-ceramide + H2O  D-Galactose + Lactosylceramide
      R03634 Stachyose + H2O  Raffinose + D-Galactose
      R04019 Digalactosylceramide + H2O  Galactosylceramide + D-Galactose
      R04470 Digalactosyl-diacylglycerol + H2O  1,2-Diacyl-3-beta-D-galactosyl-sn-glycerol + D-Galactose
      R05549 D-Gal alpha 1->6D-Gal alpha 1->6D-Glucose + H2O  D-Galactose + Melibiose
      R05961 H2O + Globotriaosylceramide  D-Galactose + Lactosylceramide
      R06070 Raffinose + H2O  D-Galactose + Sucrose
      R06091 Melibiose + H2O  D-Galactose + D-Glucose
      R06093 Galactinol + H2O  myo-Inositol + D-Galactose
      R06094 Galabiosylceramide + H2O  Galactosylceramide + D-Galactose
      R06096 Manninotriose + H2O  D-Galactose + Melibiose
      R06142 Epimelibiose + H2O  D-Mannose + D-Galactose
      R06152 Stachyose + H2O  Raffinose + D-Galactose
    3.2.1.23
      R01100 Lactose + H2O  D-Glucose + beta-D-Galactose
      R01105 Galactan + H2O  D-Galactose + Galactan
      R01678 Lactose + H2O  alpha-D-Glucose + D-Galactose
      R03355 Lactosylceramide + H2O  Glucosylceramide + D-Galactose
      R04633 D-Galactosyl-N-acetyl-D-galactosaminyl-(N-acetylneuraminyl)-D-galactosyl-D-glucosylceramide + H2O  N-Acetyl-D-galactosaminyl-(N-acetylneuraminyl)-D-galactosyl-D-glucosylceramide + D-Galactose
      R04783 3-Ketolactose + H2O  3-Keto-beta-D-galactose + beta-D-Glucose
      R05112 GA1 + H2O  GA2 + D-Galactose
      R05994 Asialo-GM1 + H2O  GA2 + D-Galactose
      R06010 GM1 + H2O  GM2 + D-Galactose
      R06098 Lactose + H2O  alpha-D-Glucose + D-Galactose
      R06099 Lactosylceramide + H2O  Glucosylceramide + D-Galactose
      R06114 Lactose + H2O  D-Glucose + beta-D-Galactose
      R06144 3-Ketolactose + H2O  3-Keto-beta-D-galactose + beta-D-Glucose
      R06202 G10534(n+1) + H2O  D-Galactose + G10534(n)
      R07807 G01977 + H2O  G13073 + D-Galactose
    3.2.1.24
      R08717 G00309 + H2O  G00319 + D-Mannose
      R08718 G00595 + H2O  G00971 + D-Mannose
    3.2.1.25
      R08613 beta-D-Mannoside + H2O  ROH + D-Mannose
      R01332 1,4-beta-D-Mannan + (n-1) H2O  n D-Mannose
      R06207 G10532(n+1) + H2O  D-Mannose + G10532(n)
      R08614 1,4-beta-D-Mannooligosaccharide + H2O  D-Mannose + 1,4-beta-D-Mannooligosaccharide
    3.2.1.26
      R00801 Sucrose + H2O  D-Fructose + D-Glucose
      R00802 Sucrose + H2O  beta-D-Fructose + alpha-D-Glucose
      R02410 Raffinose + H2O  Melibiose + D-Fructose
      R03635 Stachyose + H2O  D-Gal alpha 1->6D-Gal alpha 1->6D-Glucose + D-Fructose
      R03921 Sucrose 6-phosphate + H2O  D-Fructose + D-Glucose 6-phosphate
      R06088 Sucrose + H2O  beta-D-Fructose + alpha-D-Glucose
      R06100 Raffinose + H2O  Melibiose + D-Fructose
      R06101 Stachyose + H2O  Manninotriose + D-Fructose
      R06102 Sucrose 6'-phosphate + H2O  beta-D-Fructose + alpha-D-Glucose 6-phosphate
    3.2.1.28
      R00010 alpha,alpha-Trehalose + H2O  2 D-Glucose
      R06103 Trehalose + H2O  2 D-Glucose
    3.2.1.31
      R01478 H2O + beta-D-Glucuronoside  D-Glucuronate + Alcohol
      R04979 Bilirubin beta-diglucuronide + 2 H2O + 3 Reduced acceptor  D-Urobilinogen + 2 D-Glucuronate + 3 Acceptor
      R07818 G13040 + H2O  G09660 + D-Glucuronate
      R08127 Luteolin 7-O-[beta-D-glucuronosyl-(1->2)-beta-D-glucuronide]-4'-O-beta-D-glucuronide + H2O  Luteolin 7-O-[beta-D-glucuronosyl-(1->2)-beta-D-glucuronide] + D-Glucuronate
      R08260 SN38 glucuronide + H2O  SN-38 + D-Glucuronate
      R10830 G00526 + H2O  G00711 + D-Glucuronate
    3.2.1.33
      R02109 Starch + H2O  Amylose + alpha-D-Glucose
      R06158 Starch + H2O  1,4-alpha-D-Glucan + alpha-D-Glucose
    3.2.1.35
      R07824 G13043 + H2O  DWA-2 + N-Acetylgalactosamine
      R07825 G12336 + H2O  DWA-2 + N-Acetylgalactosamine 4-sulfate
      R10905 Hyaluronic acid + H2O  Hyaluronic acid + G00526
    3.2.1.37
      R01433 D-Xylose + 1,4-beta-D-Xylan  1,4-beta-D-Xylan + H2O
      R06203 D-Xylose + Xylan(n)  Xylan(n+1) + H2O
    3.2.1.39
      R00308 1,3-beta-D-Glucan + H2O  D-Glucose + 1,3-beta-D-Glucan
      R06204 1,3-beta-D-Glucan(n+1) + H2O  D-Glucose + 1,3-beta-D-Glucan(n)
    3.2.1.40
      R02436 Quercitrin + H2O  L-Rhamnose + Quercetin
      R13063 Rutin + H2O  Isoquercitrin + beta-L-Rhamnose
      R13064 Naringin + H2O  Naringenin 7-O-beta-D-glucoside + beta-L-Rhamnose
    3.2.1.42
      R00337 GDP-glucose + H2O  GDP + D-Glucose
    3.2.1.45
      R01498 Glucosylceramide + H2O  D-Glucose + N-Acylsphingosine
      R13178 D-Glucosylsphingosine + H2O  D-Glucose + Sphingosine
    3.2.1.46
      R03617 Galactosylceramide + H2O  D-Galactose + N-Acylsphingosine
      R13179 Psychosine + H2O  D-Galactose + Sphingosine
    3.2.1.48
      R00801 Sucrose + H2O  D-Fructose + D-Glucose
      R06087 Sucrose + H2O  D-Fructose + D-Glucose
      R00802 Sucrose + H2O  beta-D-Fructose + alpha-D-Glucose
      R06088 Sucrose + H2O  beta-D-Fructose + alpha-D-Glucose
    3.2.1.49
      R04183 Globoside + N-Acetyl-D-galactosamine  N-Acetyl-D-galactosaminyl-N-acetyl-D-galactosaminyl-1,3-D-galactosyl-1,4-D-galactosyl-1,4-D-glucosylceramide + H2O
      R05966 H2O + Forssman antigen  N-Acetyl-D-galactosamine + Globoside
    3.2.1.50
      R07816 G13038 + H2O  G13039 + N-Acetyl-D-glucosamine
    3.2.1.51
      R03162 alpha-L-Fucoside + H2O  Alcohol + L-Fucose
    3.2.1.52
      R00022 Chitobiose + H2O  2 N-Acetyl-D-glucosamine
      R03492 GA2 + H2O  Lactosylceramide + N-Acetyl-D-galactosamine
      R04184 alpha-D-Galactosyl-(1->4)-beta-D-galactosyl-(1->4)-beta-D-glucosyl-(11)-ceramide + N-Acetyl-D-galactosamine  Globoside + H2O
      R04586 N-Acetyl-D-galactosaminyl-(N-acetylneuraminyl)-D-galactosyl-D-glucosylceramide + H2O  GM3 + N-Acetyl-D-galactosamine
      R05963 H2O + Globoside  N-Acetyl-D-galactosamine + Globotriaosylceramide
      R06001 GA2 + H2O  Lactosylceramide + N-Acetyl-D-galactosamine
      R06004 GM2 + H2O  GM3 + N-Acetyl-D-galactosamine
      R06141 Chitobiose + H2O  2 N-Acetyl-D-glucosamine
      R07809 G13074 + H2O  G01391 + N-Acetyl-D-glucosamine
      R07810 G13073 + H2O  G01391 + N-Acetyl-D-glucosamine 6-sulfate
      R09323 G13057 + H2O  N-Acetyl-D-glucosamine + G13058
      R10831 G00711 + H2O  G10008 + N-Acetyl-D-glucosamine
      R11316 G13056 + H2O  N-Acetyl-D-glucosamine + G10665
      R11317 G05477 + H2O  G10920 + N-Acetyl-D-glucosamine
      R12963 Gangliotriaosylceramide-II3 sulfate + H2O  Lactosylceramide sulfate + N-Acetyl-D-galactosamine
    3.2.1.54
      R03122 Cyclomaltodextrin + H2O  Maltodextrin
      R06160 Cyclomaltodextrin + H2O  1,4-alpha-D-Glucan
    3.2.1.55
      R01762 Arabinan + H2O  Arabinan + L-Arabinose
    3.2.1.56
      R04512 3-D-Glucuronosyl-N2,6-disulfo-beta-D-glucosamine + H2O  N,6-O-Disulfo-D-glucosamine + D-Glucuronate
      R06143 G10530 + H2O  N,6-O-Disulfo-D-glucosamine + D-Glucuronate
    3.2.1.58
      R00308 1,3-beta-D-Glucan + H2O  D-Glucose + 1,3-beta-D-Glucan
      R03115 1,3-beta-D-Glucan + H2O  1,3-beta-D-Glucan + alpha-D-Glucose
      R06078 1,3-beta-D-Glucan(n+1) + H2O  1,3-beta-D-Glucan(n) + alpha-D-Glucose
    3.2.1.62
      R12969 Glucosylceramide + H2O  N-Acylsphingosine + beta-D-Glucose
      R12970 Galactosylceramide + H2O  N-Acylsphingosine + beta-D-Galactose
    3.2.1.63
      R04270 Methyl-2-alpha-L-fucopyranosyl-beta-D-galactoside + H2O  L-Fucose + Methyl beta-D-galactoside
      R06118 G10523 + H2O  L-Fucose + Methyl beta-D-galactoside
    3.2.1.64
      R10784 Levan + H2O  Levan + Levanbiose
    3.2.1.65
      R05624 H2O + Levan(m+n)  Levan(m) + Levan(n)
      R06206 H2O + G10499(n+m)  G10499(n) + G10499(m)
      R11311 Levan  Levanbiose
    3.2.1.67
      R04320 Pectate + H2O  Pectate + D-Galacturonate
      R01982 Pectate + H2O  D-Galacturonate + Pectate
      R06201 Pectic acid(n+1) + H2O  D-Galacturonate + Pectic acid(n)
      R07413 Digalacturonate + H2O  2 D-Galacturonate
    3.2.1.68
      R11261 Starch + n H2O  (n+1) Maltodextrin
    3.2.1.74
      R00306 Cellobiose + H2O  2 D-Glucose
      R01444 Cellotriose + H2O  Cellobiose + D-Glucose
      R02887 Cellodextrin + (n-2) H2O  (n-2) D-Glucose + Cellobiose
      R03801 Cellotetraose + H2O  Cellotriose + D-Glucose
      R03802 Cellopentaose + H2O  Cellotetraose + D-Glucose
      R05141 Celloheptaose + H2O  Cellohexaose + D-Glucose
      R05142 Cellohexaose + H2O  Cellopentaose + D-Glucose
      R06104 Cellobiose + H2O  2 D-Glucose
      R06105 Cellotriose + H2O  Cellobiose + D-Glucose
      R06106 Cellotetraose + H2O  Cellotriose + D-Glucose
      R06107 Cellopentaose + H2O  Cellotetraose + D-Glucose
      R06108 Celloheptaose + H2O  Cellohexaose + D-Glucose
      R06109 Cellohexaose + H2O  Cellopentaose + D-Glucose
    3.2.1.76
      R07813 G13035 + H2O  G13036 + L-Iduronic acid
      R07822 G13042 + H2O  G12336 + L-Iduronic acid
    3.2.1.77
      R01331 G10542 + H2O  D-Mannose + G10542
      R05816 Mannan + H2O  D-Mannose + Mannan
      R06150 G10540 + H2O  D-Mannose + G10542
      R06151 G10541 + H2O  D-Mannose + G10542
    3.2.1.78
      R08612 1,4-beta-D-Mannan + H2O  1,4-beta-D-Mannooligosaccharide + 1,4-beta-D-Mannan
      R01332 1,4-beta-D-Mannan + (n-1) H2O  n D-Mannose
    3.2.1.80
      R00879 Fructan(n+1) + H2O  D-Fructose + Fructan(n)
      R06208 G10535(n+1) + H2O  D-Fructose + G10535(n)
    3.2.1.82
      R02360 Pectate + H2O  Digalacturonate + Pectate
    3.2.1.85
      R03255 6-Phospho-beta-D-galactoside + H2O  Alcohol + D-Galactose 6-phosphate
      R03256 Lactose 6'-phosphate + H2O  beta-D-Glucose + D-Galactose 6-phosphate
      R06110 Lactose 6'-phosphate + H2O  beta-D-Glucose + D-Galactose 6-phosphate
    3.2.1.86
      R00839 6-Phospho-beta-D-glucosyl-(1,4)-D-glucose + H2O  D-Glucose + D-Glucose 6-phosphate
      R05133 Arbutin 6-phosphate + H2O  Hydroquinone + beta-D-Glucose 6-phosphate
      R05134 Salicin 6-phosphate + H2O  Salicyl alcohol + beta-D-Glucose 6-phosphate
      R06112 G10518 + H2O  D-Glucose + D-Glucose 6-phosphate
    3.2.1.88
      R01760 beta-L-Arabinoside + H2O  Alcohol + L-Arabinose
    3.2.1.91
      R02886 Cellulose + H2O  Cellulose + Cellobiose
      R06200 1,4-beta-D-Glucan(n+2) + H2O  1,4-beta-D-Glucan(n) + Cellobiose
      R11308 Cellodextrin  Cellobiose
    3.2.1.93
      R00837 H2O + alpha,alpha'-Trehalose 6-phosphate  D-Glucose + D-Glucose 6-phosphate
      R06113 H2O + Trehalose 6-phosphate  D-Glucose + D-Glucose 6-phosphate
    3.2.1.97
      R04527 Peptide beta-D-galactosyl-(1->3)-N-acetyl-alpha-D-galactosaminyl-L-serine + H2O  beta-D-Galactosyl-(1->3)-N-acetyl-D-galactosamine + [Protein]-L-serine
      R06140 Thomsen-Friedenreich antigen + H2O  G10607 + [Protein]-L-serine
    3.2.1.103
      R07805 Keratan sulfate + H2O  Keratan sulfate + G01945
    3.2.1.104
      R01460 Cholesteryl-beta-D-glucoside + H2O  Cholesterol + D-Glucose
    3.2.1.105
      R03820 3-alpha(S)-Strictosidine + H2O  Strictosidine aglycone + D-Glucose
    3.2.1.106
      R05979 H2O + G00009  beta-D-Glucose + G00171
    3.2.1.107
      R04503 Protein alpha-D-glucosyl-1,2-beta-D-galactosyl-L-hydroxylysine + H2O  D-Glucose + Protein beta-D-galactosyl-L-hydroxylysine
    3.2.1.108
      R01100 Lactose + H2O  D-Glucose + beta-D-Galactose
      R06114 Lactose + H2O  D-Glucose + beta-D-Galactose
      R01678 Lactose + H2O  alpha-D-Glucose + D-Galactose
      R06098 Lactose + H2O  alpha-D-Glucose + D-Galactose
    3.2.1.112
      R02588 2-Deoxy-alpha-D-glucoside + H2O  Alcohol + 2-Deoxy-D-glucose
    3.2.1.113
      R12479 G10694 + 3 H2O  G00012 + 3 D-Mannose
    3.2.1.114
      R05984 G00013 + 2 H2O  G00014 + 2 alpha-D-Mannose
    3.2.1.117
      R02985 Prunasin + D-Glucose  Amygdalin + H2O
    3.2.1.118
      R02558 Prunasin + H2O  Mandelonitrile + D-Glucose
    3.2.1.119
      R03642 Vicianose + Mandelonitrile  Vicianin + H2O
    3.2.1.122
      R00838 H2O + Maltose 6'-phosphate  D-Glucose + D-Glucose 6-phosphate
      R00837 H2O + alpha,alpha'-Trehalose 6-phosphate  D-Glucose + D-Glucose 6-phosphate
      R06113 H2O + Trehalose 6-phosphate  D-Glucose + D-Glucose 6-phosphate
      R06115 H2O + Maltose 6'-phosphate  D-Glucose + D-Glucose 6-phosphate
    3.2.1.123
      R04118 Oligoglycosylglucosylceramide + H2O  Oligoglycosylglucose + N-Acylsphingosine
      R06157 G10544 + H2O  Starch + N-Acylsphingosine
      R06283 H2O + 3'-LM1-NeuGc  N-Acylsphingosine + nLc4
    3.2.1.125
      R03703 Raucaffricine + H2O  Vomilenine + D-Glucose
    3.2.1.126
      R02595 Coniferin + H2O  Coniferyl alcohol + D-Glucose
      R03604 Syringin + H2O  Sinapyl alcohol + D-Glucose
      R04006 4-Hydroxycinnamyl alcohol 4-D-glucoside + H2O  4-Coumaryl alcohol + D-Glucose
    3.2.1.128
      R03906 Glycyrrhizinate + H2O  1,2-beta-D-Glucuronosyl-D-glucuronate + Glycyrrhetinate
    3.2.1.132
      R02833 Chitosan + H2O  D-Glucosaminide + Chitosan
      R06175 Chitosan(n+m) + H2O  Chitosan(n) + Chitosan(m)
    3.2.1.133
      R02112 Starch  Dextrin + Maltose
      R11262 Maltodextrin + H2O  Maltose
    3.2.1.137
      R01331 G10542 + H2O  D-Mannose + G10542
      R05816 Mannan + H2O  D-Mannose + Mannan
      R06149 1,6-alpha-D-Mannosyloligosaccharide(n+1) + H2O  D-Mannose + G10542(n)
      R06150 G10540 + H2O  D-Mannose + G10542
    3.2.1.139
      R01480 alpha-D-Glucuronoside + H2O  Alcohol + D-Glucuronate
    3.2.1.140
      R05166 Lacto-N-tetraose + H2O  Lacto-N-biose + Lactose
      R06116 Lc4 + H2O  Lacto-N-biose + Lactose
    3.2.1.141
      R11256 1-alpha-D-[(1->4)-alpha-D-Glucosyl](n-1)-alpha-D-glucopyranoside + H2O  alpha,alpha-Trehalose + Maltodextrin
    3.2.1.144
      R06054 3-Deoxyoctulosonyl-lipopolysaccharide + H2O  3-Deoxy-D-manno-octulosonate + Lipopolysaccharide
      R12219 1-PEtN-KDO2-lipid A + H2O  1-PEtN-KDO-lipid A + 3-Deoxy-D-manno-octulosonate
    3.2.1.147
      R01237 Thioglucoside + H2O  Thiol + Sugar
      R04094 Glucobrassicin + H2O  3-Indoleacetonitrile + D-Glucose + Sulfate + Sulfur
    3.2.1.149
      R05788 6-O-(beta-D-Xylopyranosyl)-beta-D-glucopyranoside + H2O  6-O-(beta-D-Xylopyranosyl)-beta-D-glucopyranose + Alcohol
    3.2.1.163
      R10809 Mannobiose + H2O  2 D-Mannose
    3.2.1.165
      R06225 D-Glucosamine + Chitosan(n)  Chitosan(n+1) + H2O
      R08715 Chitosan(n+1) + H2O  Chitosan(n) + D-Glucosamine
      R01966 D-Glucosamine + D-Glucosaminide  D-Glucosaminide + H2O
    3.2.1.166
      R07811 Heparan sulfate + H2O  Heparan sulfate + G13034
    3.2.1.167
      R09533 Baicalin + H2O  Baicalein + D-Glucuronate
    3.2.1.168
      R09534 Hesperidin + H2O  Hesperetin + Rutinose
    3.2.1.169
      R09672 [Protein]-3-O-(N-acetyl-D-glucosaminyl)-L-serine + H2O  [Protein]-L-serine + N-Acetyl-D-glucosamine
      R09673 [Protein]-3-O-(N-acetyl-D-glucosaminyl)-L-threonine + H2O  [Protein]-L-threonine + N-Acetyl-D-glucosamine
    3.2.1.170
      R12095 2-O-(alpha-D-Mannosyl)-D-glycerate + H2O  D-Mannose + D-Glycerate
    3.2.1.175
      R09723 Abscisic acid glucose ester + H2O  D-Glucose + Abscisate
    3.2.1.179
      R09831 beta-D-4-Deoxy-Delta4-GlcA-(1->4)-beta-D-Glc-(1->4)-alpha-L-Rha-(1->3)-D-Glc + H2O  5-Dehydro-4-deoxy-D-glucuronate + beta-D-Glc-(1->4)-alpha-L-Rha-(1->3)-D-Glc
    3.2.1.180
      R10867 4-Deoxy-beta-D-gluc-4-enuronosyl-(1,3)-N-acetyl-D-galactosamine 6-sulfate + H2O  5-Dehydro-4-deoxy-D-glucuronate + N-Acetyl-D-galactosamine 6-sulfate
    3.2.1.182
      R12208 DIMBOA-glucoside + H2O  DIMBOA + D-Glucose
      R12209 DIBOA-glucoside + H2O  DIBOA + D-Glucose
    3.2.1.183
      R00414 UDP-N-acetyl-alpha-D-glucosamine + H2O  N-Acetyl-D-mannosamine + UDP
    3.2.1.184
      R10187 UDP-N,N'-diacetylbacillosamine + H2O  UDP + 2,4-Diacetamido-2,4,6-trideoxy-D-mannopyranose
    3.2.1.185
      R10346 beta-L-Arabinofuranosyl-(1->2)-beta-L-arabinofuranose + H2O  2 beta-L-Arabinofuranose
    3.2.1.186
      R10530 Protodioscin + H2O  26-Deglucoprotodioscin + D-Glucose
    3.2.1.187
      R10579 4-O-(beta-L-Arabinofuranosyl-(1->2)-beta-L-arabinofuranosyl-(1->2)-beta-L-arabinofuranosyl)-(2S,4S)-4-hydroxyproline + H2O  4-O-(beta-L-Arabinofuranosyl)-(2S,4S)-4-hydroxyproline + beta-L-Arabinofuranosyl-(1->2)-beta-L-arabinofuranose
    3.2.1.188
      R10580 Avenacoside B + H2O  26-Desgluco-avenacoside B + D-Glucose
    3.2.1.189
      R10581 Dioscin + 3 H2O  D-Glucose + 2 L-Rhamnose + Diosgenin
    3.2.1.190
      R10582 Dioscin + 2 H2O  2 L-Rhamnose + Diosgenin 3-O-beta-D-glucopyranoside
    3.2.1.197
      R11544 beta-1,2-Mannotriose + H2O  beta-1,2-Mannobiose + alpha-D-Mannose
    3.2.1.199
      R11543 Sulfoquinovosyldiacylglycerol + H2O  6-Sulfo-alpha-D-quinovose + 1,2-Diacyl-sn-glycerol
    3.2.1.204
      R11788 Cyclobis-1,6-alpha-nigerosyl + 2 H2O  2 Isomaltose
      R11789 Cyclobis-1,6-alpha-nigerosyl + H2O  alpha-Isomaltosyl-1,3-isomaltose
      R11790 alpha-Isomaltosyl-1,3-isomaltose + H2O  2 Isomaltose
    3.2.1.205
      R11791 Isomaltose + H2O  beta-D-Glucose + D-Glucose
    3.2.1.206
      R11942 Oleuropein + H2O  Oleuropein aglycone + D-Glucose
    3.2.1.207
      R05980 H2O + G00171  D-Glucose + G00010
      R05981 H2O + G00010  D-Glucose + G00011
    3.2.1.208
      R12250 2-O-(alpha-D-Glucopyranosyl)-D-glycerate + H2O  D-Glucose + D-Glycerate
    3.2.1.209
      R12477 G00374 + H2O  G00272 + D-Mannose
      R06722 H2O + G00011  D-Mannose + G10694
    3.2.1.214
      R12634 1,2-beta-D-Glucan + H2O  Sophorose + 1,2-beta-D-Glucan
    3.2.1.216
      R12983 2-alpha-D-Glucosyl-D-glucose + H2O  beta-D-Glucose + D-Glucose
    3.2.1.218
      R13128 3-Ketosucrose + H2O  3-Dehydro-D-glucopyranose + D-Fructose
    3.2.1.219
      R13126 Palatinose + H2O  alpha-D-Glucose + D-Fructose
    3.2.1.220
      R13191 Ipecoside + H2O  Ipecoside aglycone + D-Glucose
      R13253 Deacetylipecoside + H2O  N-Deacetylipecoside aglycone + D-Glucose
      R13254 6-O-Methyl-N-deacetylipecoside + H2O  6-O-Methyl-N-deacetylipecoside aglycone + D-Glucose
      R11682 6-O-Methyldeacetylisoipecoside + H2O  D-Glucose + 6-O-Methyl-N-deacetylisoipecoside aglycon
    3.2.1.227
      R13436 nLc4 + H2O  N-Acetyllactosamine + Lactose
    3.2.1.-
      R02707 N-Acetyl-D-mannosamine + UDP  UDP-N-acetyl-D-mannosamine + H2O
      R03616 3-beta-D-Galactosyl-sn-glycerol + H2O  Galactose + Glycerol
      R04937 Pentosan + H2O  Pentosan + D-Xylose
      R04938 Pentosan + H2O  Pentosan + L-Arabinose
      R07811 Heparan sulfate + H2O  Heparan sulfate + G13034
      R07902 (+)-7-Isojasmonic acid CoA + H2O  CoA + (+)-7-Isojasmonic acid
      R09039 4-(beta-D-Glucosyloxy)benzoate + H2O  4-Hydroxybenzoate + D-Glucose
      R09645 2-O-(6-Phospho-alpha-mannosyl)-D-glycerate + H2O  D-Mannose 6-phosphate + D-Glycerate
  3.2.2 Hydrolysing N-glycosyl compounds
    3.2.2.1
      R02341 N-D-Ribosylpurine + H2O  Purine + D-Ribose
      R01245 Adenosine + H2O  Adenine + D-Ribose
      R01677 Guanosine + H2O  Guanine + D-Ribose
      R01770 Inosine + H2O  Hypoxanthine + D-Ribose
      R02143 Xanthosine + H2O  Xanthine + D-Ribose
    3.2.2.2
      R01770 Inosine + H2O  Hypoxanthine + D-Ribose
    3.2.2.3
      R01080 Uridine + H2O  Uracil + D-Ribose
      R01273 Nicotinamide-beta-riboside + H2O  Nicotinamide + D-Ribose
      R10046 Nicotinate D-ribonucleoside + H2O  Nicotinate + D-Ribose
    3.2.2.4
      R00182 AMP + H2O  Adenine + D-Ribose 5-phosphate
    3.2.2.5
      R00102 NAD+ + H2O  Nicotinamide + ADP-ribose
    3.2.2.6
      R00102 NAD+ + H2O  Nicotinamide + ADP-ribose
      R10629 NAD+  Cyclic ADP-ribose + Nicotinamide + H+
      R10630 Cyclic ADP-ribose + H2O  ADP-ribose
    3.2.2.7
      R01245 Adenosine + H2O  Adenine + D-Ribose
    3.2.2.8
      R02172 Pyrimidine nucleoside + H2O  Pyrimidine + D-Ribose + H+
      R01080 Uridine + H2O  Uracil + D-Ribose
      R02137 Cytidine + H2O  Cytosine + D-Ribose
    3.2.2.9
      R00194 S-Adenosyl-L-homocysteine + H2O  S-Ribosyl-L-homocysteine + Adenine
      R01401 5'-Methylthioadenosine + H2O  Adenine + 5-Methylthio-D-ribose
      R12621 5'-Deoxyadenosine + H2O  5-Deoxy-D-ribose + Adenine
    3.2.2.10
      R02171 Pyrimidine 5'-nucleotide + H2O  Pyrimidine + D-Ribose 5-phosphate + H+
      R00510 CMP + H2O  Cytosine + D-Ribose 5-phosphate
      R12955 UMP + H2O  Uracil + D-Ribose 5-phosphate
      R12956 dTMP + H2O  Thymine + 2-Deoxy-D-ribose 1-phosphate
    3.2.2.11
      R01266 N4-(Acetyl-beta-D-glucosaminyl)asparagine + H2O  N-Acetyl-D-glucosamine + L-Asparagine
    3.2.2.12
      R01128 IMP + H2O  Hypoxanthine + D-Ribose 5-phosphate
    3.2.2.13
      R03885 1-Methyladenosine + H2O  1-Methyladenine + D-Ribose
    3.2.2.14
      R01270 Nicotinamide D-ribonucleotide + H2O  Nicotinamide + D-Ribose 5-phosphate
    3.2.2.16
      R01401 5'-Methylthioadenosine + H2O  Adenine + 5-Methylthio-D-ribose
    3.2.2.19
      R01886 N(omega)-(ADP-D-ribosyl)-L-arginine + H2O  L-Arginine + ADP-ribose
      R07626 Protein-omega-N-(ADP-D-ribosyl)-L-arginine + H2O  ADP-ribose + Protein-L-arginine
    3.2.2.24
      R03446 ADP-D-ribosyl-[dinitrogen reductase] + H2O  [Dinitrogen reductase] + ADP-ribose
    3.2.2.25
      R07918 7-Methylxanthosine + H2O  7-Methylxanthine + D-Ribose
    3.2.2.26
      R08587 Futalosine + H2O  Dehypoxanthine futalosine + Hypoxanthine
    3.2.2.30
      R10668 6-Amino-6-deoxyfutalosine + H2O  Dehypoxanthine futalosine + Adenine
  3.2.- Glycosylases
    3.2.-.-
      R07820 Dermatan sulfate + H2O  Dermatan sulfate + G13041
3.3 Acting on ether bonds
  3.3.2 Ether hydrolases
    3.3.2.1
      R03037 Isochorismate + H2O  (2S,3S)-2,3-Dihydro-2,3-dihydroxybenzoate + Pyruvate
    3.3.2.2
      R02745 1-(1-Alkenyl)-sn-glycero-3-phosphocholine + H2O  Aldehyde + sn-Glycero-3-phosphocholine
      R03415 1-(1-Alkenyl)-sn-glycero-3-phosphoethanolamine + H2O  Aldehyde + sn-Glycero-3-phosphoethanolamine
    3.3.2.4
      R02547 trans-2,3-Epoxysuccinate + H2O  meso-Tartaric acid
    3.3.2.6
      R03057 Leukotriene A4 + H2O  Leukotriene B4
    3.3.2.7
      R04609 (5Z,9E,14Z)-(8xi,11R,12S)-11,12-Epoxy-8-hydroxyicosa-5,9,14-trienoic acid + H2O  (5Z,9E,14Z)-(8xi,11xi,12S)-8,11,12-Trihydroxyicosa-5,9,14-trienoate
      R07036 Hepoxilin A3 + H2O  Trioxilin A3
    3.3.2.8
      R05784 Limonene-1,2-epoxide + H2O  Limonene-1,2-diol
      R09387 (4S)-Limonene-1,2-epoxide + H2O  (1R,2R,4S)-Limonene-1,2-diol
    3.3.2.9
      R07627 cis-Stilbene oxide + H2O  (+)-(1R,2R)-1,2-Diphenylethane-1,2-diol
      R11930 1-(4-Methoxyphenyl)-N-methyl-N-[(3-methyloxetan-3-yl)methyl]methanamine + H2O  2-({[(4-Methoxyphenyl)methyl](methyl)amino}methyl)-2-methylpropane-1,3-diol
      R07013 (1R,2S)-Naphthalene 1,2-oxide + H2O  1,2-Dihydronaphthalene-1,2-diol
      R07014 (1S,2R)-Naphthalene 1,2-oxide + H2O  1,2-Dihydronaphthalene-1,2-diol
      R07027 1-Nitronaphthalene-5,6-oxide + H2O  1-Nitro-5,6-dihydroxy-dihydronaphthalene
      R07071 Bromobenzene-3,4-oxide + H2O  Bromobenzene-3,4-dihydrodiol
      R07072 Bromobenzene-2,3-oxide + H2O  Bromobenzene-2,3-dihydrodiol

Name of this hierarchy: Enzymatic Reactions
KEGG BRITE hierarchy br08201
